Pathway: AMP biosynthesis via salvage pathway
Organism: Campylobacter lari (strain RM2100 / D67 / ATCC BAA-1060)

Class: Purine metabolism

Sub-pathway: AMP from ADP
Step 1 of 1: Adenylate kinase, gene adk (Cla_0648), UniProt B9KFZ2, EC 2.7.4.3
  AMP + ATP = 2 ADP [RHEA:12973]
  Location: Cytoplasm
  Evidence for the pathway: by sequence model
